EEFSEC: pathway-derived functional interactions
Reactome functional interaction network. Organism: Homo sapiens.

EEFSEC is acted on by [catalysis, same complex, shared input] SECISBP2.
EEFSEC is functionally linked, without direction, to [same complex, shared input] FAU, RPL10, RPL10A, RPL11, RPL12, RPL13, RPL13A, RPL14, RPL15, RPL17, RPL18, RPL18A, RPL19, RPL21, RPL22, RPL23, RPL23A, RPL24, RPL26, RPL27, RPL27A, RPL28, RPL29, RPL3, RPL30, RPL31, RPL32, RPL34, RPL35, RPL35A, RPL36, RPL36A, RPL37, RPL37A, RPL38, RPL39, RPL4, RPL41, RPL5, RPL6, RPL7, RPL7A, RPL8, RPL9, RPLP0, RPLP1, RPLP2, RPS10, RPS11, RPS12, RPS13, RPS14, RPS15, RPS15A, RPS16, RPS17, RPS18, RPS19, RPS2, RPS20, RPS21, RPS23, RPS24, RPS25, RPS26, RPS27, RPS27A, RPS28, RPS29, RPS3, RPS3A, RPS4X, RPS4Y1, RPS5, RPS6, RPS7, RPS8, RPS9, RPSA, UBA52.